MLXIPL: pathway-derived functional interactions
Reactome functional interaction network. Organism: Homo sapiens.

MLXIPL is acted on by [activation, catalysis] PRKAA2, PRKAB2, PRKAG2.
MLXIPL is acted on by [activation] CDK4, PRKAA1, PRKAG1, PRKAR1A, PRKAR2A, PRKAR2B.
MLXIPL is acted on by [catalysis, same complex, shared input] MLX.
MLXIPL is acted on by [catalysis] PPP2R5D, PRKACA, PRKACB, PRKACG.